phthalazine
Rattus norvegicus, Comparative Toxicogenomics Database, MeSH C043388

Interactions in context:
- phthalazine analog inhibits the reaction [Lipopolysaccharides results in increased expression of TNF protein] (PMID 18817365)
